endo-(1->3)-fucoidanase
EC 3.2.1.211
Class: Hydrolases > Glycosylases > Glycosidases, i.e. enzymes that hydrolyse O- and S-glycosyl compounds
Systematic name: poly[(1->3)-alpha-L-fucoside-2/4-sulfate] glycanohydrolase
Also called: alpha-L-fucosidase (incorrect); poly(1,3-alpha-L-fucoside-2/4-sulfate) glycanohydrolase

Reaction
  endohydrolysis of (1->3)-alpha-L-fucoside linkages in fucan

Comment
  The enzyme specifically hydrolyses (1->3)-alpha-L-fucoside linkages in fucan. Fucans are found mainly in different species of seaweed and are sulfated polysaccharides with a backbone of (1->3)-linked or alternating (1->3)- and (1->4)-linked alpha-L-fucopyranosyl residues. In the literature, the sulfated polysaccharides are often called fucoidans. Fucoidans include polysaccharides with a relatively low proportion of fucose and some polysaccharides that have a backbone composed of other saccharides with fucose in the branching side chains. The sulfation of the alpha-L-fucopyranosyl residues may occur at positions 2 and 4. The enzyme degrades fucan to sulfated alpha-L-fucooligosaccharides but neither L-fucose nor small fucooligosaccharides are produced.

History
  EC 3.2.1.211 created 1972 as EC 3.2.1.44, part transferred 2020 to EC 3.2.1.211

References
  Thanassi NM and Nakada HI. Enzymic degradation of fucoidan by enzymes from the hepatopancreas of abalone, Halotus species. Arch Biochem Biophys 118:172-177 (1967)
  Bakunina IIu et al. [Degradation of fucoidan by the marine proteobacterium Pseudoalteromonas citrea]. Mikrobiologiia 71:49-55 (2002) PMID:11910806
  Berteau O and Mulloy B. Sulfated fucans, fresh perspectives: structures, functions, and biological properties of sulfated fucans and an overview of enzymes active toward this class of polysaccharide. Glycobiology 13:29R-40R (2003) PMID:12626402
  Bilan MI et al. Effect of enzyme preparation from the marine mollusk Littorina kurila on fucoidan from the brown alga Fucus distichus. Biochemistry (Mosc) 70:1321-6 (2005) PMID:16417453
